Caption: Pathways involved in the pathogenesis of dystrophic muscle. An absence of dystrophin leads to the compensatory up-regulation of actin cytoskeletal signaling and ILK pathway activation to reduce contraction-induced injury in skeletal muscle. In parallel, reduced mitochondrial function, along with disturbances in calcium homeostasis, exacerbate the disease phenotype.
Paper: Identification of Disease Specific Pathways Using in Vivo SILAC Proteomics in Dystrophin Deficient mdx Mouse. Sree Rayavarapu, et al. Mol Cell Proteomics. 2013 May;12(5):1061-1073. PMC3650321, F7
Pathway figure: Pathways involved in the pathogenesis of dystrophic muscle
